Regulon: HrcA regulon
Organism: Bryantella formatexigens DSM 14469
Source: RegPrecise 3
Regulator type: Transcription factor
Regulation mode: repressor
Size: 8 genes in 6 operons
Method: comparative genomics reconstruction; positions are relative to the first gene's start codon
Biological process: Heat shock response
Effector: Heat shock
Regulator family: HrcA
Regulator locus tag: BRYFOR_00981
Regulog: HrcA - Clostridia-3

Regulated operons:
- hsp20. Site: TTAGCACTCACTCTTGACGAGTGCTAA at -161 (score 7.2). Genes: hsp20 (BRYFOR_02574): Heat shock protein Hsp20.
- hsp20. Site: TTAGCACTCCCTCTTGACGAGTGCTAA at -153 (score 7.1). Genes: hsp20 (BRYFOR_01706): Heat shock protein Hsp20.
- groEL. Site: TTAGCACTCGACTGAAATGAGTGCTAA at -359 (score 7.3). Genes: groEL (BRYFOR_04763): Heat shock protein 60 family chaperone GroEL.
- groES. Site: TTAGCACTCGACTGAAATGAGTGCTAA at -41 (score 7.3). Genes: groES (BRYFOR_04762): Heat shock protein 60 family co-chaperone GroES.
- htpG. Site: TTAGCACTCACCTAAAATGAGTGCTAA at -111 (score 7.5). Genes: htpG (BRYFOR_02916): Heat shock chaperone protein 90.
- hrcA-grpE-dnaK. Site: TTAGCACTCGATTCGAAAGAGTGCTAA at -52 (score 7.2). Genes: hrcA (BRYFOR_00981): heat-inducible transcription repressor HrcA; grpE (BRYFOR_00982): Heat shock protein GrpE; dnaK (BRYFOR_00983): Chaperone protein DnaK.
